Caption: Overview of Intermediary Metabolism in the Heart. The myocardium is capable of oxidizing diverse sources of energy such as lactate, glucose, glycogen, ketones and fatty acids of various chain lengths and degrees of saturation. Four groups of reactions, or pathways, support this process: beta-oxidation, glycolysis, the pentose phosphate pathway, and the citric acid cycle. In spite of this complexity, these pathways are linked by a relatively small number of key molecules. Consequently, the rate of appearance of hyperpolarized 13C in lactate or CO2 from [1-13C]pyruvate will be sensitive to flux in both beta oxidation and the citric acid cycle. Abbreviations: LAC, lactate; PYR, pyruvate.
Paper: Could 13C MRI Assist Clinical Decision-Making for Patients with Heart Disease?. Craig R. Malloy, et al. NMR Biomed. ;24(8):973-979. PMC3174329, Figure 1
Pathway figure: Intermediary Metabolism in the Heart
